2-Nitrofluorene
KEGG compound C10923
Also called: NF

Properties:
* Formula: C13H9NO2
* Exact mass: 211.0633
* Mol weight: 211.22

Cross-references:
* CAS: 607-57-8
* PubChem: 13106
* NIKKAJI: J2.988B
